Sterol regulatory element-binding protein Sre1 regulates carotenogenesis in the red yeast Xanthophyllomyces dendrorhous
Sterol regulatory element-binding protein Sre1 regulates carotenogenesis in the red yeast Xanthophyllomyces dendrorhous. Melissa Gómez, et al. J Lipid Res. 2020 Dec;61(12):1658-1674. PMC7707178, F1

The mammalian SREBP pathway. When sterol levels are sufficient, the SREBP-SCAP complex is retained at the ER membrane due to SCAP interaction with Insig. When sterol levels are reduced, SCAP transports SREBPs from the ER to the Golgi apparatus, where SREBP undergoes two sequential proteolytic cleavages by S1P and S2P. First, S1P (subtilisin-related serine protease) cleaves SREBP at the hydrophilic loop projected into the lumen of the Golgi apparatus and then, S2P (metallopeptidase) cuts SREBP within the first transmembrane segment. This releases the N-terminal domain of SREBP (bHLH-Zip), which enters the nucleus and binds to a SRE in the enhancer/promoter region of target genes activating their transcription.

Automatic matches of the figure's words to Homo sapiens gene names (unchecked): SCAP, SH2D2A, MBTPS2, RBM14, KANK2, CACYBP, TP53INP1, TSACC, RBM14-RBM4
